Pathway figure: PPAR signaling pathway from KEGG
Paper: Whole gene expression profile in blood reveals multiple pathways deregulation in R6/2 mouse model. Daniela Diamanti, et al. Biomark Res. 2013;1:28-28. PMC4177605, F3
Automatic matches of the figure's words to Homo sapiens gene names (unchecked): PLTP, LPL, MMP1, UCP1, UBC

Caption: PPAR signaling pathway from KEGG. Genes are colored according to their GSEA calculated scores: the most marked red genes belong to the core enrichment.
